bis(tungstenpterin) cofactor (cpd48385) in ModelSEED biochemistry

formula C20H20N10O13P2S4W, charge -4, mass 982.475; SMILES Nc1nc2c(c(=O)[nH]1)N[C@H]1C3=C([S][W]4(=[O])([S]C5=C([S]4)[C@@H]4Nc6c(nc(N)[nH]c6=O)N[C@@H]4O[C@@H]5COP(=O)([O-])[O-])[S]3)[C@@H](COP(=O)([O-])[O-])O[C@H]1N2; InChIKey ONZUPTWOJWZEJG-BURDSJQCSA-F

Synonyms: bis(molybdopterin)tungsten cofactor; bis(tungstenpterin)tungsten cofactor; bis-WPT

MetaCyc CPD-22998

Formed in:
- H+ + Molybdopterin + W-molybdopterin cofactor => H2O + bis(tungstenpterin) cofactor (rxn57300)
Consumed in:
- 2 GTP + 2 H+ + bis(tungstenpterin) cofactor <=> 2 PPi + W-bis(pyranopterin guanosine dinucleotide) (rxn60246)